EMC10 (Homo sapiens): relations recorded in Comparative Toxicogenomics Database

EMC10 is affected by 4,4'-sulfonyldiphenol [PMID 34186270]; Bisphenol B [PMID 34186270]; benzo[e]pyrene [PMID 30157460]; bisphenol A [PMID 25047013, 33376534]; deoxynivalenol [PMID 31863870]; disodium selenite [PMID 18175754]; doxorubicin [PMID 29803840]; ivermectin [PMID 32959892]; lead(0) [PMID 19921347]; methapyrilene [PMID 30157460]; methotrexate [PMID 17400583]; sunitinib [PMID 31533062]; valproic acid [PMID 23179753, 25979313, 29154799, 29501571].